Organism: Escherichia coli K-12 MG1655
Source: RegulonDB 14.5
Location: 833070-836210, forward strand
Promoter sequences: the transcription start is the capital letter

Genes in order:
1. dinG (b0799): ATP-dependent DNA helicase DinG
2. ybiB (b0800): nonspecific DNA-binding protein YbiB

Transcription units:
- ybiB. Weak evidence, PMID 26063803, 20718955.
- dinG, ybiB, from promoter dinGp (sigma70), start 3 from dinG, sequence ctgaaaaccgaaaaatgccacaatattggctgtttatacagtatttcaggttttctcatgGcattaaccgccgcgcttaaa; repressed by LexA. Strong evidence, PMID 20718955, 26063803.

Operon: dinG-ybiB
